Methionine Metabolism in an unnamed organism
Subsystem of Jerby2010_Liver_Metabolism (BioModels MODEL1009150002), a genome-scale metabolic model of an unnamed organism. It holds 4 reactions and 9 genes.

reaction | equation | compartment | EC | gene rule | PMID
adenosylhomocysteinase | S-Adenosyl-L-homocysteine + H2O <=> Adenosine + L-Homocysteine | cytoplasm | - | (191.1) or (10768.2) or (10768.1) | -
cystathionine beta-synthase | L-Homocysteine + L-Serine => L-Cystathionine + H2O | cytoplasm | 4.2.1.22 | 875.1 | -
methionine synthase | 5-Methyltetrahydrofolate + L-Homocysteine => H+ + L-Methionine + 5,6,7,8-Tetrahydrofolate | cytoplasm | 2.1.1.13 | 4548.1 | -
methionine adenosyltransferase | ATP + H2O + L-Methionine => S-Adenosyl-L-methionine + Phosphate + Diphosphate | cytoplasm | 2.5.1.6 | (4143.1) or (27430.2 and 4144.1) or (27430.1 and 4144.1) | -

Genes: 191.1, 10768.2, 10768.1, 4143.1, 27430.2, 4144.1, 27430.1, 875.1, 4548.1